Caption: Morphological changes in a Synechocystis culture. During salt stress a change in life style occurs, leading planktonic Synechocystis cells to form cell aggregations in a biofilm. The conversion of arginine to agmatine, which is the initial step in the polyamine synthesis pathway in Synechocystis, is performed by two arginine decarboxylases, Adc1 and Adc2. Spermidine contents decline when the biofilm is formed.
Paper: Reduction of Spermidine Content Resulting from Inactivation of Two Arginine Decarboxylases Increases Biofilm Formation in Synechocystis sp. Strain PCC 6803. Kota Kera, et al. J Bacteriol. 2018 May 1;200(9):e00664-17. PMC5892111, F8
Pathway figure: Morphological changes in a Synechocystis culture
